MNXR159417: 2-lysophosphatidylethanolamine O-acyl transferase (16:0/22:6(4Z,7Z,10Z,13Z,16Z,19Z))

Reaction: Phosphatidylethanolamine(16:0/22:6(4Z,7Z,10Z,13Z,16Z,19Z)) + CoA = (4Z,7Z,10Z,13Z,16Z,19Z)-docosahexaenoyl-CoA + 1-hexadecanoyl-sn-glycero-3-phosphoethanolamine
Not balanced or not checked.
Compounds:
- Phosphatidylethanolamine(16:0/22:6(4Z,7Z,10Z,13Z,16Z,19Z)) (MNXM1093854; biggM:pe160226n3)
- CoA (MNXM727276; chebi:57287), C21H32N7O16P3S, charge -4, SMILES CC(C)(COP(=O)([O-])OP(=O)([O-])OC[C@H]1O[C@@H](N2C=NC3=C2N=CN=C3N)[C@H](O)[C@@H]1OP(=O)([O-])[O-])[C@@H](O)C(=O)NCCC(=O)NCCS
- (4Z,7Z,10Z,13Z,16Z,19Z)-docosahexaenoyl-CoA (MNXM1104405; chebi:74298), C43H62N7O17P3S, charge -4, SMILES CC/C=C\C/C=C\C/C=C\C/C=C\C/C=C\C/C=C\CCC(=O)SCCNC(=O)CCNC(=O)[C@H](O)C(C)(C)COP(=O)([O-])OP(=O)([O-])OC[C@H]1O[C@@H](N2C=NC3=C2N=CN=C3N)[C@H](O)[C@@H]1OP(=O)([O-])[O-]
- 1-hexadecanoyl-sn-glycero-3-phosphoethanolamine (MNXM32511; chebi:73004), C21H44NO7P, charge 0, SMILES CCCCCCCCCCCCCCCC(=O)OC[C@@H](O)COP(=O)([O-])OCC[NH3+]

The same reaction in each source database:
- BiGG LPEAT_PALM_DHA_sn2_c (2-lysophosphatidylethanolamine O-acyl transferase (16:0/22:6(4Z,7Z,10Z,13Z,16Z,19Z))): Coenzyme A + Phosphatidylethanolamine(16:0/22:6(4Z,7Z,10Z,13Z,16Z,19Z)) = Cervonyl coenzyme A + 1-Acyl-sn-glycero-3-phosphoethanolamine (n-C16:0)
